ENPP1 (Homo sapiens): relations recorded in Comparative Toxicogenomics Database
Pathway Commons computed the links between genes from records about chemicals. Many just mean that two genes share a chemical or a treatment in the cited papers.

ENPP1 has its expression controlled by EGF [PMID 24758408]; INS [PMID 28628672]; NOG [PMID 27188386].
ENPP1 is affected by 17beta-estradiol [PMID 24758408]; 2,2',4,4'-Tetrabromodiphenyl ether [PMID 31675489]; 2,3,7,8-tetrachlorodibenzodioxine [PMID 20106945, 21215274, 21632981, 34747641]; 2,4,6-tribromophenol [PMID 31675489]; 2,4-dibromophenyl 2,4,6-tribromophenyl ether [PMID 31675489]; 2-palmitoylglycerol [PMID 37199045]; 3,3',5,5'-tetrabromobisphenol A [PMID 31675489]; 3-isobutyl-1-methyl-7H-xanthine [PMID 28628672]; BKM120 [PMID 36139627]; Dasatinib [PMID 20579391]; Mercury [PMID 17547211]; N-nitrosodimethylamine [PMID 17547211]; aflatoxin B1 [PMID 19770486, 22100608, 27153756]; aristolochic acid A [PMID 33212167]; benzo[a]pyrene [PMID 22228805, 26238291, 27901495, 30157460, 30453624]; benzo[a]pyrene diol epoxide I [PMID 20382639]; bisphenol A [PMID 20739668, 28628672, 29275510, 30903817, 31675489]; bisphenol F [PMID 28628672]; butanal [PMID 26079696]; caffeine [PMID 35688186]; carbamazepine [PMID 24752500]; chromium atom [PMID 17547211]; cyclosporin A [PMID 20106945, 21632981, 25562108]; decabromodiphenyl ether [PMID 31675489]; dexamethasone [PMID 28628672].
ENPP1 is affected by diclofenac [PMID 24752500]; dorsomorphin [PMID 27188386]; folic acid [PMID 21867686]; genistein [PMID 22228119]; glycerol 2-phosphate [PMID 18500657]; hydroquinone O-beta-D-glucopyranoside [PMID 17103032]; indometacin [PMID 28628672]; leflunomide [PMID 28988120]; levamisole [PMID 18500657]; methylmercury chloride [PMID 28001369]; nickel atom [PMID 25583101]; nickel sulfate [PMID 22714537]; paracetamol [PMID 26690555]; potassium dichromate [PMID 17547211]; progesterone [PMID 20864642]; quercetin [PMID 21632981]; silicon dioxide [PMID 25895662]; sodium arsenite [PMID 22714537]; sotorasib [PMID 36139627]; sunitinib [PMID 31533062]; testosterone [PMID 33359661]; testosterone enanthate [PMID 17440010]; trametinib [PMID 36139627]; trichostatin A [PMID 24935251]; valproic acid [PMID 24383497, 25979313, 26272509, 27188386, 28001369].
ENPP1 is affected by vorinostat [PMID 27188386].